Reaction: H2O + 2,3-Dihydroxybenzoyl-EntB <-> 2,3-Dihydroxybenzoate + EntB (SABIO-RK)

Escherichia coli: Thiolester hydrolases (EC 3.1.2), entB (P0ADI4), entH (P0A8Y8). Source: In vitro kinetic analysis of substrate specificity in enterobactin biosynthetic lower pathway enzymes provides insight into the biochemical function of the hot dog-fold thioesterase EntH (PMID 19119850).
  - H2O + 2,3-Dihydroxybenzoyl-EntB => 2,3-Dihydroxybenzoate + EntB; rate law Michaelis-Menten; recombinant; pH 7.5, 25 °C; kcat 2.8 ± 0.1 s^-1, Km(2,3-Dihydroxybenzoyl-EntB) 1.6e-05 ± 1e-06 M